hsa-miR-6736-3p
Homo sapiens, miRTarBase

Content: experimentally tested microRNA to target interactions; genes are those of the organism named

Weak evidence from HITS-CLIP, PMID 19536157 (22):
- ARL3 (ARF like GTPase 3)
- BTBD9 (BTB domain containing 9)
- CYTH2 (cytohesin 2)
- ELMO1 (engulfment and cell motility 1)
- FAM174C (family with sequence similarity 174 member C)
- MANEAL (mannosidase endo-alpha like)
- OAF (out at first homolog)
- OTOF (otoferlin)
- PNMA8B (PNMA family member 8B)
- PTPRF (protein tyrosine phosphatase receptor type F)
- RAPGEF6 (Rap guanine nucleotide exchange factor 6)
- RNF166 (ring finger protein 166)
- SLC25A22 (solute carrier family 25 member 22)
- TMPRSS4 (transmembrane serine protease 4)
- TMPRSS5 (transmembrane serine protease 5)
- TNFRSF13C (TNF receptor superfamily member 13C)
- TRIM67 (tripartite motif containing 67)
- UBE2Q1 (ubiquitin conjugating enzyme E2 Q1)
- VMA12 (vacuolar ATPase assembly factor VMA12)
- WIPF2 (WAS/WASL interacting protein family member 2)
- ZBTB25 (zinc finger and BTB domain containing 25)
- ZSCAN16 (zinc finger and SCAN domain containing 16)

Weak evidence from HITS-CLIP, PMID 21572407 (2):
- DNAJB13 (DnaJ heat shock protein family (Hsp40) member B13)
- XPO5 (exportin 5)

Weak evidence from HITS-CLIP, PMID 23313552 (11):
- ADCY9 (adenylate cyclase 9)
- ANGPTL3 (angiopoietin like 3)
- MOG (myelin oligodendrocyte glycoprotein)
- OSCAR (osteoclast associated Ig-like receptor)
- PARP2 (poly(ADP-ribose) polymerase 2)
- PLCXD1 (phosphatidylinositol specific phospholipase C X domain containing 1)
- PSMB9 (proteasome 20S subunit beta 9)
- SELENOI (selenoprotein I)
- SERINC3 (serine incorporator 3)
- STX16 (syntaxin 16)
- ZNF417 (zinc finger protein 417)

Weak evidence from HITS-CLIP, PMID 23824327 (153):
A2ML1, ACTR2, ADM2, AFG2A, AGAP9, AGTPBP1, AGTRAP, AKR7A2, ALG1, AMDHD2, AQR, ARSK, ATF7IP, BET1L, BHMT2, BMPR1A, BMPR2, BPTF, C11orf87, C1orf210, C1orf220, CBS, CBX5, CCDC9B, CD84,
CDK9, CDNF, CLK4, CMBL, CORO2A, CTCFL, CTNS, CYB5D1, DCAF12, DFFA, DHTKD1, EMCN, EXO5, FADS1, FAM20B, FAM229B, FANCA, FFAR2, FITM2, FZD4, GDE1, GNPNAT1, GPR155, HYPK, ICA1L,
IDE, IGSF6, IL23R, INO80, JAKMIP3, KAT7, KCNC3, KDM2B, KPNA2, L2HGDH, LEFTY2, LILRA2, LRP10, LRRC3C, LZTR1, MICA, MMAB, MRNIP, MRPL17, MTA3, MTO1, MYLK3, MYOZ2, NDST3, NOM1,
NUP42, NYAP2, ORAI2, PANK3, PDCL3, PDE6A, PDP2, PEX26, PGBD4, PHAX, PLA2G12A, POFUT4, PPM1K, PRR11, PSMG1, QPRT, RAB11FIP1, RACGAP1, RAD51L3-RFFL, RAPGEF1, RFFL, RNF115, RNF19B, RPS15A, RTTN,
SCRG1, SEMA5A, SERF2, SF3A3, SLC19A3, SLC25A33, SLC25A45, SLC38A9, SNAPC3, SNTB2, SOX7, SPATA21, SRP19, SRSF7, SSTR2, STEEP1, STRBP, STRIP2, SYNPO2L, TBL2, TENM4, TIAL1, TMEM168, TNFSF8, TOR1B,
TRIM65, TRIM66, TSHZ2, TXNL1, UBE2N, UBXN2A, UGGT1, UPF3A, UROS, USHBP1, USP14, VEGFB, VHL, VPS41, WIPF3, WWC1, ZDHHC24, ZNF135, ZNF320, ZNF551, ZNF566, ZNF621, ZNF660, ZNF793, ZNF799,
ZNF8, ZNF829, ZWINT

Weak evidence from HITS-CLIP, PMID 24906430 (3):
SYAP1, POM121L7P, CLEC14A

Weak evidence from HITS-CLIP, PMID 27418678 (2):
- MIEF1 (mitochondrial elongation factor 1)
- SEMA6D (semaphorin 6D)

Weak evidence from HITS-CLIP, PMID 28735896 (2):
- LHFPL4 (LHFPL tetraspan subfamily member 4)
- PTPRT (protein tyrosine phosphatase receptor type T)

Weak evidence from PAR-CLIP, PMID 20371350 (2):
AADACL3, TET3

Weak evidence from PAR-CLIP, PMID 21572407 (10):
- ATXN1 (ataxin 1)
- AURKA (aurora kinase A)
- BTN3A3 (butyrophilin subfamily 3 member A3)
- CHEK2 (checkpoint kinase 2)
- CNKSR3 (CNKSR family member 3)
- PPP1R37 (protein phosphatase 1 regulatory subunit 37)
- RAF1 (Raf-1 proto-oncogene, serine/threonine kinase)
- RGS17 (regulator of G protein signaling 17)
- SAMD5 (sterile alpha motif domain containing 5)
- ZBTB24 (zinc finger and BTB domain containing 24)

Weak evidence from PAR-CLIP, PMID 22012620 (8):
ANKRD50, CDK18, FCHO2, GID8, N4BP1, PKP1, PLEKHG4B, SLC1A7

Weak evidence from PAR-CLIP, PMID 22100165 (1):
PRPF4

Weak evidence from PAR-CLIP, PMID 23446348 (3):
RPP14, RSBN1L, SNAP47

Weak evidence from PAR-CLIP, PMID 23592263 (2):
NHLRC3, PSMF1

Weak evidence from PAR-CLIP, PMID 24398324 (1):
POGZ

Weak evidence from PAR-CLIP, PMID 26701625 (6):
VASH1, UBALD2, MTMR3, ZNF609, STK11, RUSF1

Weak evidence from PAR-CLIP, PMID 27292025 (16):
TARS2, GTF3C6, RPL10A, TIRAP, MSRB1, ROMO1, SPIB, SEC14L4, QSOX1, SIGLEC9, GTPBP10, TPRG1L, MLXIP, BRMS1L, POLD4, TCEANC2
